Category: Thymocytes
Organism: Homo sapiens
Source: UniProt tissue, tissue

Members (7):
CD84, CHODL, PTPN22, PTPRC, SKAP1, TMEM131L, TNFRSF25